Gangliosidosis
Organism: Homo sapiens
Source: UniProt keyword, keyword

Members (5):
- GLB1, GM2A, HEXA, HEXB, PSAP